Pathway figure: MAPK/ERK Signaling in Tumorigenesis: mechanisms of growth, invasion, and angiogenesis
Paper: MAPK/ERK Signaling in Tumorigenesis: mechanisms of growth, invasion, and angiogenesis. Jiaying Fei, et al. EXCLI J. 2025;24(NA). PMC12436680, F3
Text mining of the figure suggests these Homo sapiens genes: EGF, SOS1, GRB2

Caption: The image illustrates RAS/RAF/MEK/ERK pathway.Membrane-bound GTP-loaded RAS recruits and activates RAF kinases, which phosphorylate MEK1/2. Activated MEK then phosphorylates ERK1/2 on tyrosine and threonine residues. Activated ERK translocates to the nucleus, phosphorylating cytosolic proteins and nuclear transcription factors to regulate cell fate
